Reaction: D-glucaro-1,4-lactone = D-glucaro-1,5-lactone
Mass and charge balanced.

The same reaction in each source database:
- MetaCyc: D-glucaro-1,5-lactone => D-glucaro-1,4-lactone
- ModelSEED: 1,5-glucarolactone = 1,4-glucarolactone

Names: D-galactarolactone isomerase
EC numbers: 5.4.1.4 (D-galactarolactone isomerase)
Source identifiers: MetaCyc RXN-15905, ModelSEED rxn43756
MetaNetX MNXR119698
